STK11 (serine/threonine kinase 11)
Homo sapiens, CollecTRI2

Regulator class: candidate transcription cofactor
Content: signed links from curated resources and from text mining of abstracts (ExTRI2); counts in brackets are statements of an increase or a decrease

Activated targets (107):
- FOXO3 (forkhead box O3): ExTRI2 (2 up, 0 down); PMID 25208626, 27821489, 18794113
- BAX (BCL2 associated X, apoptosis regulator): ExTRI2 (2 up, 0 down); PMID 29449563
- MARK2 (microtubule affinity regulating kinase 2): ExTRI2 (3 up, 0 down); PMID 28560405, 17721078, 14976552, 34084284, 19808022, 20922502, 25932647, 17234589
- MARK4 (microtubule affinity regulating kinase 4): ExTRI2 (2 up, 0 down); PMID 31174206, 28560405, 14976552, 34084284
- RUNX1 (RUNX family transcription factor 1): ExTRI2; PMID 22384927
- SIK3 (SIK family kinase 3): ExTRI2 (4 up, 0 down); PMID 14976552, 23393134, 34084284, 35413286, 23349504, 16306228
- HYAL2 (hyaluronidase 2): ExTRI2; PMID 30078213
- MAP2K7 (mitogen-activated protein kinase kinase 7): ExTRI2; PMID 31089135, 35646638
- TSC1 (TSC complex subunit 1): ExTRI2 (2 up, 0 down); PMID 27055253, 32244053, 22916036
- STRADA (STE20 related adaptor alpha): ExTRI2; PMID 12805220, 34084284, 16189157
- RPTOR (regulatory associated protein of MTOR complex 1): ExTRI2; PMID 23592276
- PRDM16 (PR/SET domain 16): ExTRI2; PMID 30296566
- CDKN1B (cyclin dependent kinase inhibitor 1B): ExTRI2 (5 up, 0 down); PMID 17216128, 22773548, 17237771
- MIR200A (microRNA 200a): ExTRI2; PMID 20207041
- KIF7 (kinesin family member 7): ExTRI2 (2 up, 0 down); PMID 32945133
- FZD2 (frizzled class receptor 2): ExTRI2; PMID 15731909
- SESN2 (sestrin 2): ExTRI2 (2 up, 0 down); PMID 37183711, 36994173
- TUBB3 (tubulin beta 3 class III): ExTRI2 (2 up, 0 down); PMID 25769882
- FGF19 (fibroblast growth factor 19): ExTRI2 (2 up, 0 down); PMID 34973477
- PPARGC1A (PPARG coactivator 1 alpha): ExTRI2 (5 up, 3 down); PMID 30993829, 30296566, 18946175, 25268649, 27824128, 16308421, 35837779, 38201888 and 1 more
- SIRT1 (sirtuin 1): ExTRI2 (9 up, 2 down); PMID 34216621, 35961004, 25268649, 19937189, 37959727, 27494711, 27343380, 38111379 and 2 more
- GDF15 (growth differentiation factor 15): ExTRI2 (3 up, 0 down); PMID 38111379
- STRADB (STE20 related adaptor beta): ExTRI2; PMID 21903876
- SLC2A4 (solute carrier family 2 member 4): ExTRI2 (2 up, 0 down); PMID 34240660, 26100787
- SMARCA4 (SWI/SNF related BAF chromatin remodeling complex subunit ATPase 4): ExTRI2; PMID 11445556, 31988001
- POMC (proopiomelanocortin): ExTRI2 (7 up, 1 down); PMID 21266325, 32763296, 35072921, 29763913
- TJP1 (tight junction protein 1): ExTRI2; PMID 27179426
- CAT (catalase): ExTRI2; PMID 28743498, 30677512
- CASP3 (caspase 3): ExTRI2; PMID 33041769
- SIK1 (salt inducible kinase 1): ExTRI2 (7 up, 2 down); PMID 35912012, 29257268, 31350327, 30208308, 22522110, 14976552, 32599076, 23393134 and 4 more
- AFP (alpha fetoprotein): ExTRI2; PMID 22384927
- CLDN18 (claudin 18): ExTRI2; PMID 36499390
- PTPN1 (protein tyrosine phosphatase non-receptor type 1): ExTRI2; PMID 24285539
- SNRK (SNF related kinase): ExTRI2 (2 up, 0 down); PMID 15733851, 34084284
- TSC2 (TSC complex subunit 2): ExTRI2 (5 up, 1 down); PMID 15231735, 16391386, 20890104, 20160076, 34707704, 32244053, 22916036
- SCN5A (sodium voltage-gated channel alpha subunit 5): ExTRI2; PMID 26378152
- CDA (cytidine deaminase): ExTRI2; PMID 25295095
- SIK2 (salt inducible kinase 2): ExTRI2 (2 up, 1 down); PMID 14976552, 30208308, 23393134, 34084284, 37966164
- RNF168 (ring finger protein 168): ExTRI2; PMID 29403037
- CAB39 (calcium binding protein 39): ExTRI2; PMID 21903876, 29269522, 34084284, 37339583
- ME3 (malic enzyme 3): ExTRI2 (2 up, 0 down); PMID 37095735
- MLYCD (malonyl-CoA decarboxylase): ExTRI2; PMID 23211317
- TBX1 (T-box transcription factor 1): ExTRI2; PMID 22384927
- BRSK2 (BR serine/threonine kinase 2): ExTRI2 (2 up, 0 down); PMID 22609399, 20714407, 34084284, 29698519, 18854318
- GJA5 (gap junction protein alpha 5): ExTRI2; PMID 26378152
- CDC42 (cell division cycle 42): ExTRI2; PMID 18245474
- MARK1 (microtubule affinity regulating kinase 1): ExTRI2 (3 up, 0 down); PMID 28560405, 18687677, 14976552, 34084284, 25932647, 25349256
- CIDEA (cell death inducing DFFA like effector a): ExTRI2; PMID 30296566
- ATF2 (activating transcription factor 2): ExTRI2; PMID 25263448
- PRKAA1 (protein kinase AMP-activated catalytic subunit alpha 1): ExTRI2 (52 up, 1 down); PMID 22801477, 20647762, 22363791, 27908725, 19414597, 21135058, 20615625, 31554794 and 51 more
- GCLC (glutamate-cysteine ligase catalytic subunit): ExTRI2; PMID 34252440
- HMOX1 (heme oxygenase 1): ExTRI2 (4 up, 0 down); PMID 30525573, 31353730, 34887364, 30220205
- FOXO4 (forkhead box O4): ExTRI2; PMID 18794113
- FOXO1 (forkhead box O1): ExTRI2; PMID 18794113, 25123628
- CDKN1A (cyclin dependent kinase inhibitor 1A): ExTRI2 (29 up, 3 down); PMID 17108107, 29963200, 16580634, 22384927, 29152604, 25510663, 21317932, 26352900 and 13 more
- EZR (ezrin): ExTRI2; PMID 19386264
- PPARG (peroxisome proliferator activated receptor gamma): ExTRI2 (3 up, 1 down); PMID 23396401, 35072921, 32634329, 24859970
- QRSL1 (glutaminyl-tRNA amidotransferase subunit QRSL1): ExTRI2; PMID 22384927
- DKK3 (dickkopf Wnt signaling pathway inhibitor 3): ExTRI2; PMID 15731909
- WNT5B (Wnt family member 5B): ExTRI2; PMID 15731909
- CDKN2A (cyclin dependent kinase inhibitor 2A): ExTRI2 (2 up, 1 down); PMID 24469340, 20368693, 28560405
- STK26 (serine/threonine kinase 26): ExTRI2; PMID 23434407, 19386264
- ABCB1 (ATP binding cassette subfamily B member 1): ExTRI2 (5 up, 0 down); PMID 25769882, 33618911
- CRMP1 (collapsin response mediator protein 1): ExTRI2; PMID 38105470
- DNAH8 (dynein axonemal heavy chain 8): ExTRI2; PMID 11445556
- PRKAB1 (protein kinase AMP-activated non-catalytic subunit beta 1): ExTRI2 (50 up, 6 down); PMID 18719600, 17147517, 37781074, 27149559, 32478334, 18789895, 24082825, 19239414 and 46 more
- SLCO1B3 (solute carrier organic anion transporter family member 1B3): ExTRI2; PMID 34920124
- DNMT1 (DNA methyltransferase 1): ExTRI2; PMID 34045189
- TP53 (tumor protein p53): ExTRI2 (10 up, 2 down); PMID 25510663, 24604241, 36077459, 30863111, 37095735, 25420630, 24469340, 22576699 and 7 more
- CDH1 (cadherin 1): ExTRI2 (6 up, 2 down); PMID 37323038, 29956793, 38136437, 22522110, 28801289, 26436950, 35117409, 20207041
- PRKAA2 (protein kinase AMP-activated catalytic subunit alpha 2): ExTRI2 (61 up, 3 down); PMID 24604241, 17098823, 37632629, 29914450, 27626315, 28087886, 33914475, 33375416 and 58 more
- TNFRSF9 (TNF receptor superfamily member 9): ExTRI2; PMID 30296566
- NR0B2 (nuclear receptor subfamily 0 group B member 2): ExTRI2; PMID 23704907
- NR3C1 (nuclear receptor subfamily 3 group C member 1): ExTRI2; PMID 27513844
- RHOA (ras homolog family member A): ExTRI2 (2 up, 0 down); PMID 23648482, 26470595
- TMEM26 (transmembrane protein 26): ExTRI2; PMID 30296566
- DCTN6 (dynactin subunit 6): ExTRI2 (4 up, 0 down); PMID 17216128, 22773548
- NFE2L2 (NFE2 like bZIP transcription factor 2): ExTRI2 (5 up, 1 down); PMID 37549726, 31353730, 30525573, 36358651, 29973599, 25123628
- RUNX2 (RUNX family transcription factor 2): ExTRI2; PMID 28494141
- NBR2 (neighbor of BRCA1 lncRNA 2): ExTRI2; PMID 26999735
- PTPN12 (protein tyrosine phosphatase non-receptor type 12): ExTRI2; PMID 24285539
- NOS3 (nitric oxide synthase 3): ExTRI2 (5 up, 0 down); PMID 21145922, 21724864, 29449563, 24241058
- NRF1 (nuclear respiratory factor 1): ExTRI2; PMID 30993829
- BCL2L11 (BCL2 like 11): ExTRI2; PMID 30763060, 30677512
- MAPK8 (mitogen-activated protein kinase 8): ExTRI2; PMID 22576699
- PTPN11 (protein tyrosine phosphatase non-receptor type 11): ExTRI2; PMID 24285539
- MAPK14 (mitogen-activated protein kinase 14): ExTRI2 (2 up, 0 down); PMID 31821701, 25263448
- IRS1 (insulin receptor substrate 1): ExTRI2; PMID 23396401
- FGF1 (fibroblast growth factor 1): ExTRI2; PMID 32037512
- ROBO2 (roundabout guidance receptor 2): ExTRI2; PMID 30208308
- CLDN5 (claudin 5): ExTRI2; PMID 27179426
- MAP1LC3A (microtubule associated protein 1 light chain 3 alpha): ExTRI2; PMID 31181335
- WDR45 (WD repeat domain 45): ExTRI2; PMID 28561066
- BECN1 (beclin 1): ExTRI2; PMID 31181335
- DLL3 (delta like canonical Notch ligand 3): ExTRI2; PMID 31678831
- INPP4B (inositol polyphosphate-4-phosphatase type II B): ExTRI2; PMID 24792998
- MAPT (microtubule associated protein tau): ExTRI2; PMID 17234589
- ESR1 (estrogen receptor 1): ExTRI2 (2 up, 0 down); PMID 27665370, 19369417
- CD1E (CD1e molecule): ExTRI2; PMID 37506141
- DDIT3 (DNA damage inducible transcript 3): ExTRI2; PMID 24859970
- NUAK2 (NUAK family kinase 2): ExTRI2 (5 up, 0 down); PMID 35343079, 25354459, 20354225, 14976552, 34084284, 24171924, 20713714
- ADIPOR2 (adiponectin receptor 2): ExTRI2; PMID 37044149
- PTEN (phosphatase and tensin homolog): ExTRI2 (4 up, 1 down); PMID 15987703, 24604241, 29228674, 17875968, 32975449, 21123367
- RBMS3 (RNA binding motif single stranded interacting protein 3): ExTRI2; PMID 37781074
- BRCA1 (BRCA1 DNA repair associated): ExTRI2 (2 up, 0 down); PMID 25488815
- MELK (maternal embryonic leucine zipper kinase): ExTRI2; PMID 14976552
- NUAK1 (NUAK family kinase 1): ExTRI2 (5 up, 1 down); PMID 25354459, 20354225, 29106388, 32429240, 33986861, 22545229, 34084284, 24171924 and 4 more

Repressed targets (187):
- TNF: ExTRI2 (1 up, 1 down); PMID 35234270, 36096803
- IYD: ExTRI2; PMID 25070369
- BMP6: ExTRI2 (1 up, 1 down); PMID 37398244
- CARTPT: ExTRI2; PMID 25070369
- RPS6KB1: ExTRI2 (1 up, 2 down); PMID 29281211, 23178462, 28177708, 20560786
- EPHA2: ExTRI2; PMID 24285539
- SRC: ExTRI2; PMID 29782351
- INSL4: ExTRI2 (0 up, 2 down); PMID 30423141
- IL18: ExTRI2 (1 up, 1 down); PMID 29352002
- CD44: ExTRI2 (1 up, 2 down); PMID 24448687, 26549522, 28507102
- MMP9: ExTRI2 (3 up, 6 down); PMID 29973599, 35912012, 31020875, 22576699, 17114342, 17418010, 26673006
- TGFB1: ExTRI2 (2 up, 5 down); PMID 27259994, 20974850, 29257268, 26517522, 26718214, 18311138
- CYBB: ExTRI2; PMID 24850909
- CAV1: ExTRI2 (0 up, 2 down); PMID 24637557
- FN1: ExTRI2 (1 up, 1 down); PMID 36812767, 32429240
- MCM7: ExTRI2; PMID 27779671
- OLR1 (oxidized low density lipoprotein receptor 1): ExTRI2; PMID 37607939
- NOX4: ExTRI2 (0 up, 2 down); PMID 37174663
- CAMKK2 (calcium/calmodulin dependent protein kinase kinase 2): ExTRI2; PMID 27141100
- GLI1: ExTRI2 (0 up, 2 down); PMID 23861764, 26673006
- TRIB3: ExTRI2 (2 up, 1 down); PMID 16966378, 34921839
- MMP1: ExTRI2 (2 up, 2 down); PMID 24821673, 26436950
- ITGAE: ExTRI2; PMID 31563695
- ULK1: ExTRI2 (1 up, 1 down); PMID 37339583, 37225695, 25268649
- CCL2: ExTRI2 (0 up, 2 down); PMID 29925518, 26413869
- PLK1: ExTRI2; PMID 24722282, 32668413
- SPP1: ExTRI2; PMID 35066333
- PLIN1: ExTRI2; PMID 30296566
- HDAC4: ExTRI2; PMID 23349504
- MXD1: ExTRI2; PMID 24531128
- LCN2: ExTRI2; PMID 35066333
- SNAI1: ExTRI2 (0 up, 8 down); PMID 31040689, 25042806, 29601127, 35992082, 29956793, 28801289
- ETV4: ExTRI2 (0 up, 3 down); PMID 16912160
- VIM: ExTRI2 (0 up, 2 down); PMID 26436950, 28801289
- ALKBH5: ExTRI2 (0 up, 2 down); PMID 34016959
- MCL1: ExTRI2; PMID 19274086
- TNFRSF4: ExTRI2 (0 up, 2 down); PMID 31563695, 28847007
- PSD4 (pleckstrin and Sec7 domain containing 4): ExTRI2; PMID 38106234
- WNT5A: ExTRI2 (0 up, 3 down); PMID 30206971, 21341271
- CYP19A1: ExTRI2 (0 up, 3 down); PMID 24037887, 26946412, 27875786, 20300828
- CORO1A: ExTRI2; PMID 37035141
- DUSP4: ExTRI2; PMID 31744879
- DNMT3A: ExTRI2; PMID 28931725
- YAP1: ExTRI2 (0 up, 5 down); PMID 35490365, 23027127, 26936013, 30405784, 25115923
- ZEB1: ExTRI2 (2 up, 6 down); PMID 20207041, 30405784, 35117409, 35768187, 27266881
- CREB1: ExTRI2 (1 up, 1 down); PMID 20010869, 16817901
- FBXW8: ExTRI2; PMID 23396401
- IL17A: ExTRI2 (0 up, 2 down); PMID 36171294
- UCP1: ExTRI2 (1 up, 2 down); PMID 27461402, 30296566
- PCK1: ExTRI2; PMID 27824128
- BMI1: ExTRI2; PMID 26717043
- PIWIL1: ExTRI2; PMID 29168346
- STAT3: ExTRI2 (1 up, 9 down); PMID 17761947, 34757069, 22552116, 24676538, 28581518, 19068194
- ESR2: ExTRI2; PMID 35234270
- TP63: ExTRI2 (1 up, 1 down); PMID 24531128, 29545751
- RPS6: ExTRI2; PMID 25240456
- F3: ExTRI2 (0 up, 2 down); PMID 24647869
- GNRH1: ExTRI2 (0 up, 3 down); PMID 35234270
- ID1: ExTRI2 (0 up, 2 down); PMID 31355336
- NR1H3: ExTRI2; PMID 21803969
- TXNIP: ExTRI2; PMID 26054569
- IL6: ExTRI2 (0 up, 4 down); PMID 37968341, 25916856, 29118262, 35234270, 32841502
- PDYN: ExTRI2; PMID 25070369
- NANOG: ExTRI2 (1 up, 3 down); PMID 28581518, 31429977, 22384927
- MTOR: ExTRI2 (3 up, 24 down); PMID 18794113, 36812767, 26924458, 23178462, 25195104, 15261145, 24862830, 21930968 and 29 more
- HMGB1: ExTRI2; PMID 33338919
- CD274: ExTRI2 (11 up, 13 down); PMID 32522567, 4649433, 32653521, 35856436, 24794706, 25500094, 35753125, 26833127 and 7 more
- HES5: ExTRI2; PMID 19165340
- MAPK1: ExTRI2 (0 up, 3 down); PMID 28033353, 35646638
- GSK3B: ExTRI2 (2 up, 3 down); PMID 29782351, 20592207, 24022664, 18794113, 25636683, 19620254, 38097716
- AGXT (alanine--glyoxylate aminotransferase): ExTRI2; PMID 33257663
- NEK2: ExTRI2; PMID 24722282
- CCNA2: ExTRI2; PMID 21427236, 17575127
- CD24: ExTRI2; PMID 17676035, 26056085
- PTGS2: ExTRI2 (3 up, 6 down); PMID 18276112, 16912160, 21150337, 18449856, 25465874, 15480979, 12218179, 26517522 and 1 more
- BIRC5: ExTRI2; PMID 26363011
- SLC7A11: ExTRI2; PMID 38205151, 37174663
- NR4A2: ExTRI2; PMID 20010869
- FOXP3: ExTRI2 (2 up, 1 down); PMID 28621313, 31664223, 36515008
- COX7A1: ExTRI2; PMID 27824128
- ATOH1: ExTRI2 (0 up, 5 down); PMID 31930988
- SOX2: ExTRI2 (1 up, 2 down); PMID 28581518, 31429977
- CCN2: ExTRI2; PMID 26424816
- CD38: ExTRI2 (0 up, 3 down); PMID 37131623
- LPL: ExTRI2; PMID 23002036
- MZF1: ExTRI2; PMID 24793789
- BMP1: ExTRI2; PMID 20974850
- FASN (fatty acid synthase): ExTRI2 (2 up, 4 down); PMID 29152604, 33411880, 25737164, 25005949, 23122079, 19459711, 23349077
- MIR125A: ExTRI2; PMID 29138862
- NOX1: ExTRI2; PMID 29915721
- BCL2L1: ExTRI2 (1 up, 2 down); PMID 20029389, 17761947
- MYLK (myosin light chain kinase): ExTRI2 (2 up, 4 down); PMID 23916920, 29035613, 22525678
- NR1H4: ExTRI2 (0 up, 3 down); PMID 27090119, 36846903, 27743861
- ALB: ExTRI2; PMID 25070369
- EPO: ExTRI2; PMID 35717902
- DNASE2: ExTRI2; PMID 30708053
- SLC16A3: ExTRI2; PMID 37327788
- AGT: ExTRI2; PMID 21813469
- DLGAP2: ExTRI2; PMID 25070369
- VEGFA: ExTRI2 (2 up, 13 down); PMID 28346429, 37357018, 24647869, 28720067, 35912012, 11509733, 31719630, 25179843 and 4 more
- SERPINE1: ExTRI2; PMID 26424816
- SLC8A1: ExTRI2; PMID 37966164
- AKT1: ExTRI2 (3 up, 5 down); PMID 29228674, 27821489, 35856436, 34921839, 18321849, 28903364, 17875968
- PARP1: ExTRI2; PMID 36512628, 25872765
- SMAD4: ExTRI2 (0 up, 2 down); PMID 23207623
- PAX7: ExTRI2 (1 up, 2 down); PMID 27131604
- TNFRSF18: ExTRI2; PMID 28847007
- MCAM: ExTRI2; PMID 31429977
- FGL1: ExTRI2; PMID 34870237, 31322182
- LOX: ExTRI2 (0 up, 2 down); PMID 20956321, 30271594
- G6PC1 (glucose-6-phosphatase catalytic subunit 1): ExTRI2 (1 up, 1 down); PMID 17083919, 28069811
- NINL (ninein like): ExTRI2; PMID 24722282
- CXCL2: ExTRI2; PMID 37968341
- ICOS: ExTRI2; PMID 31563695
- FGF21: ExTRI2 (1 up, 1 down); PMID 32037512, 23590285
- REN: ExTRI2 (0 up, 2 down); PMID 21813469
- LYPD3: ExTRI2 (0 up, 2 down); PMID 21706049, 23287851
- MET: ExTRI2; PMID 24285539
- VEGFC: ExTRI2; PMID 17676035
- NPTX2: ExTRI2; PMID 25070369
- SLC2A1: ExTRI2 (1 up, 1 down); PMID 31839825, 21283818, 27476171
- AMPD3: ExTRI2; PMID 15077168
- SNAI2: ExTRI2 (0 up, 2 down); PMID 28801289, 35856436
- MSR1: ExTRI2; PMID 28827412
- TNFSF4: ExTRI2; PMID 37246608
- CXCL8: ExTRI2; PMID 37968341, 32841502
- SCD: ExTRI2 (1 up, 1 down); PMID 33264619, 25737164, 38205151
- IGF1: ExTRI2 (1 up, 2 down); PMID 28500773, 20357370
- LDHA: ExTRI2; PMID 27458252
- GPR34: ExTRI2; PMID 35234270
- SOX17: ExTRI2 (1 up, 1 down); PMID 34341533, 22384927
- VCL: ExTRI2; PMID 26056085, 31497348
- INS: ExTRI2 (0 up, 5 down); PMID 19808022, 26139601, 20357370
- CDKN1C: ExTRI2 (0 up, 3 down); PMID 37035141
- MEIS2: ExTRI2; PMID 15077168
- IL10: ExTRI2; PMID 37246608
- TRAF2: ExTRI2; PMID 37449799
- CPS1: ExTRI2, SIGNOR (0 up, 6 down); PMID 28538732, 32551016, 28376202
- SHH: ExTRI2 (0 up, 2 down); PMID 23861764, 25674212
- HIF1A: ExTRI2 (0 up, 3 down); PMID 37357018, 27458252, 24550282, 26056085
- CCND3: ExTRI2; PMID 24469340
- PAK1: ExTRI2 (0 up, 4 down); PMID 20400510, 34084284
- HK2: ExTRI2; PMID 27546620
- NEDD9: ExTRI2 (0 up, 5 down); PMID 23074285, 29782351, 26701889, 17676035
- SMO (smoothened, frizzled class receptor): ExTRI2 (0 up, 2 down); PMID 23861764, 25674212
- ELOVL2: ExTRI2; PMID 25070369
- PROX1: ExTRI2; PMID 36433955
- CTNNB1: ExTRI2 (1 up, 4 down); PMID 24022664, 29782351, 30566242, 26936013, 31040884
- GLUD1: ExTRI2 (0 up, 2 down); PMID 29305497, 29249655
- MMP2: ExTRI2 (0 up, 11 down); PMID 30935996, 29371951, 29782351, 35912012, 22576699, 17114342, 17418010
- FOXM1: ExTRI2; PMID 32126739
- SREBF1: ExTRI2 (3 up, 6 down); PMID 19254698, 30296566, 29706079, 23349077, 23122079, 28736255, 24722377, 29338075 and 3 more
- KLF4: ExTRI2; PMID 31429977
- PDK4: ExTRI2 (1 up, 2 down); PMID 31930988, 32826848
- ZEB2: ExTRI2; PMID 25115923
- ICAM1: ExTRI2 (3 up, 2 down); PMID 36871040, 24667577, 26517522
- PDCD1: ExTRI2; PMID 28847007
- EPAS1 (endothelial PAS domain protein 1): ExTRI2; PMID 28720067
- CPT1A: ExTRI2; PMID 21294903
- ACACA: ExTRI2 (1 up, 3 down); PMID 29706079, 25874445, 26479318, 23592276, 23103546, 18992226
- MYC: ExTRI2 (3 up, 7 down); PMID 24793789, 19287990, 24448687, 24676538, 29228674, 28087810, 19221484
- PTK2: ExTRI2 (2 up, 9 down); PMID 34721078, 28289710, 29782351, 28102310, 31497348, 23637231, 34757069, 35646638 and 1 more
- CRTC1: ExTRI2; PMID 20010869
- ENO3: ExTRI2; PMID 31697874
- RETNLB: ExTRI2 (0 up, 2 down); PMID 34921639
- BCL2: ExTRI2 (2 up, 1 down); PMID 25420630, 29449563
- POU5F1: ExTRI2 (1 up, 3 down); PMID 28581518, 22384927, 31429977
- CCND1: ExTRI2 (0 up, 8 down); PMID 17575127, 24676538, 21427236, 24469340, 17761947, 25420630, 22773548, 30271594
- LINC00473: ExTRI2 (0 up, 2 down); PMID 27140397
- HNF1A: ExTRI2; PMID 34870237
- NLRP3: ExTRI2; PMID 31263038
- CDH2: ExTRI2 (0 up, 2 down); PMID 26436950, 28801289
- TNIK: ExTRI2 (0 up, 4 down); PMID 37449799
- NRP1: ExTRI2 (0 up, 2 down); PMID 26701889, 25180605
- CEBPA: ExTRI2 (2 up, 2 down); PMID 23396401, 30296566, 32634329, 24859970
- ERBB2 (erb-b2 receptor tyrosine kinase 2): ExTRI2; PMID 23451056, 24285539
- FGF2: ExTRI2; PMID 17418010
- BACE1: ExTRI2; PMID 35491023
- COX5B: ExTRI2; PMID 27824128
- CD86: ExTRI2; PMID 37246608
- EIF4EBP1: ExTRI2 (1 up, 1 down); PMID 29281211, 23178462, 28177708
- MIR126: ExTRI2; PMID 29138862
- PTCH1: ExTRI2; PMID 25674212
- IGHMBP2: ExTRI2; PMID 35992082
- EGFR: ExTRI2; PMID 24285539
- HAMP: ExTRI2; PMID 37398244
- TWIST1: ExTRI2; PMID 26436950, 29909489

Targets with no sign in the literature, given a positive sign by the database's default rules (46):
- ABCC2 (ATP binding cassette subfamily C member 2): ExTRI2; PMID 29152604
- ACACB (acetyl-CoA carboxylase beta): ExTRI2; PMID 16332922
- APC (APC regulator of Wnt signaling pathway): ExTRI2; PMID 20592207
- BRSK1 (BR serine/threonine kinase 1): ExTRI2; PMID 34084284, 18854318
- CDK16 (cyclin dependent kinase 16): ExTRI2; PMID 33932497
- COL6A2 (collagen type VI alpha 2 chain): ExTRI2; PMID 35755802
- CRTC2 (CREB regulated transcription coactivator 2): ExTRI2; PMID 20010869, 16308421
- DTYMK (deoxythymidylate kinase): ExTRI2; PMID 23715154, 23928772
- ELAVL1 (ELAV like RNA binding protein 1): ExTRI2; PMID 20815019
- EPHB2 (EPH receptor B2): ExTRI2; PMID 30509565
- F2R (coagulation factor II thrombin receptor): ExTRI2; PMID 22545229
- G6PD (glucose-6-phosphate dehydrogenase): ExTRI2; PMID 31285420
- GCG (glucagon): ExTRI2; PMID 25830091
- GLDC (glycine decarboxylase): ExTRI2; PMID 33867731
- HDAC1 (histone deacetylase 1): ExTRI2; PMID 35072921
- IL17RB (interleukin 17 receptor B): ExTRI2; PMID 35755802
- IL1B (interleukin 1 beta): ExTRI2; PMID 32841502
- JUN (Jun proto-oncogene, AP-1 transcription factor subunit): ExTRI2; PMID 26436950
- KITLG (KIT ligand): ExTRI2; PMID 35115536
- KRAS (KRas proto-oncogene, GTPase): ExTRI2; PMID 26477306
- LPIN1 (lipin 1): ExTRI2; PMID 36380131
- MAP3K5 (mitogen-activated protein kinase kinase kinase 5): ExTRI2; PMID 18794113
- MAP3K7 (mitogen-activated protein kinase kinase kinase 7): ExTRI2; PMID 18202101
- MARK3 (microtubule affinity regulating kinase 3): ExTRI2; PMID 12879020, 28560405, 34084284
- MCU (mitochondrial calcium uniporter): ExTRI2; PMID 27429220
- MEF2C (myocyte enhancer factor 2C): ExTRI2; PMID 37427454
- NIM1K (NIM1 serine/threonine protein kinase): ExTRI2; PMID 15733851
- NOTCH1 (notch receptor 1): ExTRI2; PMID 31682381
- PDE4D (phosphodiesterase 4D): ExTRI2; PMID 25122068
- PLCG1 (phospholipase C gamma 1): ExTRI2; PMID 21487392
- PPARA (peroxisome proliferator activated receptor alpha): ExTRI2; PMID 24722377
- PRMT5 (protein arginine methyltransferase 5): ExTRI2; PMID 30289978
- PWAR1 (Prader Willi/Angelman region RNA 1): ExTRI2; PMID 21416623
- SH3RF1 (SH3 domain containing ring finger 1): ExTRI2; PMID 30185829
- SHMT1 (serine hydroxymethyltransferase 1): ExTRI2; PMID 33867731
- SIRT5 (sirtuin 5): ExTRI2; PMID 36139815
- SOD2 (superoxide dismutase 2): ExTRI2; PMID 36139815, 30677512
- TCF7L2 (transcription factor 7 like 2): ExTRI2; PMID 30470729, 29967064
- TLN1 (talin 1): ExTRI2; PMID 26056085
- TOMM20 (translocase of outer mitochondrial membrane 20): ExTRI2; PMID 36139815
- TOMM22 (translocase of outer mitochondrial membrane 22): ExTRI2; PMID 36139815
- TPI1 (triosephosphate isomerase 1): ExTRI2; PMID 36715544
- TSSK1B (testis specific serine kinase 1B): ExTRI2; PMID 15733851
- TTF1 (transcription termination factor 1): ExTRI2; PMID 36253711
- USP7 (ubiquitin specific peptidase 7): ExTRI2; PMID 20815019
- ZAP70 (zeta chain of T cell receptor associated protein kinase 70): ExTRI2; PMID 35646638
